CMR3 (SGD:S000006217)
Organism: Saccharomyces cerevisiae S288C
Type: Gene Ontology causal activity model

Annotated activities:
- CMR3 has DNA binding [direct assay: PMID 23012409]
- CMR3 has no recorded biological process [no data found: GO_REF:0000015]
- CMR3 has sequence-specific DNA binding [high throughput direct assay: PMID 19158363]
- CMR3 has zinc ion binding [automatically integrated combinatorial: PMID 30358795]
Other statements:
- CMR3 has no recorded location [no data found: GO_REF:0000015]